# putative meiotic phospholipase SPO1
KEGG ortholog K13357
Symbol: SPO1
EC: 3.1.1.-

Functional classification:
* KEGG Orthology (KO) > Not Included in Pathway or Brite > Unclassified: metabolism > Enzymes with EC numbers

Genes in model organisms:
* Saccharomyces cerevisiae (budding yeast): SPO1

References:
* Tevzadze GG et al. Genetic evidence for a SPO1-dependent signaling pathway controlling meiotic progression in yeast. Genetics 175:1213-27 (2007) PMID:17179081
